Dnajb3 (MGI:MGI:1306822)
GO-CAM causal activity model. Organism: Mus musculus.

Annotated activities:
- Dnajb3 has protein binding; input Hspa2 [physical interaction: PMID 11466217]
- Dnajb3 has protein binding; input Usp8 [physical interaction: PMID 15342353]
Other statements:
- Dnajb3 (located in acrosomal vesicle (part of spermatid)) [direct assay: PMID 11466217]
- Dnajb3 (located in centrosome (part of epididymis)) [direct assay: PMID 11466217]
- Dnajb3 (located in centrosome (part of germ cell of testis)) [direct assay: PMID 11466217]
- Dnajb3 (located in cytoplasm) [direct assay: PMID 25446099]